Organism: Homo sapiens

Receptors in cell-cell communication lists:
- NR3C1 (Glucocorticoid receptor): listed by OmniPath ligrecextra; PMID 28116713
- NR3C2 (Mineralocorticoid receptor): listed by OmniPath ligrecextra; PMID 28116713

Ligand: CYP11B1
Protein name: Cytochrome P450 11B1, mitochondrial